Relations of Homo sapiens POLR1B in Comparative Toxicogenomics Database, through Pathway Commons

POLR1B is affected by 17beta-estradiol [PMID 23019147, 31614463]; Vincristine [PMID 23649840]; aflatoxin B1 [PMID 30157460]; all-trans-retinoic acid [PMID 23724009, 33167477]; alpha phellandrene [PMID 25075043]; atrazine [PMID 22378314]; benzo[a]pyrene [PMID 27901495]; benzo[a]pyrene diol epoxide I [PMID 19150397]; copper(II) sulfate [PMID 19549813]; coumestrol [PMID 19167446]; doxorubicin [PMID 29803840]; ethyl methanesulfonate [PMID 23649840]; formaldehyde [PMID 20655997]; hydrogen peroxide [PMID 18951874, 20044591]; hydroquinone [PMID 31256213]; ivermectin [PMID 32959892]; lead(0) [PMID 19921347]; methotrexate [PMID 24449571]; methyl methanesulfonate [PMID 23649840]; methylmercury chloride [PMID 28001369]; nickel atom [PMID 23195993]; paracetamol [PMID 21420995]; perfluorooctanoic acid [PMID 23978341]; pesticide [PMID 30248838]; progesterone [PMID 18037150].
POLR1B is affected by silicon dioxide [PMID 25895662]; sunitinib [PMID 31533062]; testosterone [PMID 33359661]; theophylline [PMID 18951874]; urethane [PMID 28818685]; valproic acid [PMID 23179753, 29154799].